A compound

[Properties]
Formula: C21H29FO3
Exact mass: 348.2101
Mol weight: 348.4516

This compound is 9alpha-Fluoro-11beta-hydroxy-4-pregnene-3,20-dione.
KEGG compound C15312
Also called: 11beta-Hydroxy-9alpha-fluoroprogesterone

[Cross-references]
PubChem: 17396309
ChEBI: 79814
NIKKAJI: J66.983K
